Reaction: 3-O-digalloyl-1,2,4,6-tetra-O-beta-D-galloylglucose + 1-O-galloyl-beta-D-glucose = beta-D-glucose + 3-O-trigalloyl-1,2,4,6-tetra-O-beta-D-galloylglucose
Mass and charge balanced.

The same reaction in each source database:
- ModelSEED: beta-Glucogallin + 3-O-digalloyl-1,2,4,6-tetra-O-beta-D-galloylglucose = beta-D-Glucose + 3-O-trigalloyl-1,2,4,6-tetra-O-beta-D-galloylglucose

Names: RXN-8726.c
EC numbers: 2.3.1.-
Source identifiers: ModelSEED rxn25111
MetaNetX MNXR177299
